# Pirandamine hydrochloride (USAN)
KEGG drug D05491

[Properties]
* Formula: C17H23NO. HCl
* Exact mass: 293.1546
* Mol weight: 293.83

[Efficacy]
* Antidepressant

[Targets]
* SLC6A4 (HTT)

[Class]
* Neuropsychiatric agent
* DG01659  Selective serotonin reuptake inhibitor (SSRI)

[Classification]
* Drug groups > Neuropsychiatric agent > DG01659  Selective serotonin reuptake inhibitor (SSRI)
* Target-based classification of drugs > Transporters > Solute carrier family > SLC6 > SLC6A4 (HTT)

[Cross-references]
* CAS: 42408-78-6
* PubChem: 47207160
* LigandBox: D05491
* J-GLOBAL: J244.479H
